Text mining of the figure suggests these Homo sapiens genes: GSK3B, APP, CTNNB1

Caption: Neuroprotective signaling pathways stimulated by the mAChRs. M1, M3, and M5 mAChRs are associated with the Gq/11 subfamily of G proteins, which are responsible for the increase of cytosolic Ca2+, activation of phospholipase C (PLC) and protein kinase C (PKC), which leads to the production of signaling molecules inositol triphosphate (IP3) and diacylglycerol (DAG). Acetylcholine (ACh) activation of the M2 and M4 receptors, which are associated with the Gi/o subfamily of G proteins, increases the opening time of potassium channels and decreases the production of adenosine-3′,5′-cyclic monophosphate (cAMP). Besides, the stimulation of the M1 mAChRs by agonists or ACh increases the production of sAPPα and decreases the production of amyloid Aβ peptide. Protein kinase C (PKC) and the extracellular signal-regulated protein kinase (ERK)1/2 are involved in this process by activating α-secretases. The activation of the M1 mAChRs counteracts Aβ-induced neurotoxicity via the Wnt signaling pathway, as Aβ inhibits this pathway through the destabilization of β-catenin. In contrast, stimulation of M1 mAChR inactivates glycogen synthase kinase 3 (GSK3β) via PKC activation, thus stabilizing β-catenin and inducing the expression of the Wnt-targeting and cyclin-D1 genes for neuronal survival.
Paper: Cholinergic Receptor Modulation as a Target for Preventing Dementia in Parkinson’s Disease. Alexandre Iarkov, et al. Front Neurosci. 2021;15:665820. PMC8488354, F3
Pathway figure: Cholinergic Receptor Modulation as a Target for Preventing Dementia in Parkinson’s Disease
